Pyrimidine metabolism in an organism that the file does not name
Subsystem of Published model iMP429_fixed, a genome-scale metabolic model of an organism that the file does not name. It holds 1 reaction and 1 gene.
The model file names no subsystems; reactions are grouped by the subsystem or pathway that their identifiers have in BiGG, VMH, KEGG or MetaCyc, so a group may be only a fragment of its pathway.

1. uridine kinase ITPUridine (URIK3), EC 2.7.1.48
   ITP + Uridine → H+ + IDP + UMP  (cytosol)
   Genes: stu1260